Ligand: AZD6538
Type: synthetic organic

Targets:
1. mGlu5 receptor [GRM5] (allosteric modulator, negative; pIC50 7.9; human; PMID 23046966)
2. mGlu5 receptor [GRM5] (allosteric modulator, negative; pKi 7.5; human; PMID 23046966)